Relations of Homo sapiens MIR216B in Comparative Toxicogenomics Database, through Pathway Commons

MIR216B is affected by chromium(6+) [PMID 35101437]; paracetamol [PMID 29067470]; sodium fluoride [PMID 26339601].